PLCB4: pathway-derived functional interactions
Reactome functional interaction network. Organism: Homo sapiens.

- PLCB4 acts on and is acted on by [catalysis, same complex, shared input] GNA11, GNA14, GNA15, GNAQ.
- PLCB4 acts on and is acted on by [catalysis, shared input] PLCB1, PLCB2, PLCB3.